A KEGG ortholog group

[Functional classification]
- KEGG Orthology (KO) > Brite Hierarchies > Protein families: genetic information processing > Ubiquitin system
- Enzymes > 2. Transferases > 2.3  Acyltransferases > 2.3.2  Aminoacyltransferases > 2.3.2.27  RING-type E3 ubiquitin transferase
- Ubiquitin system > Ubiquitin ligases (E3) > Single Ring-finger type E3 > Other single Ring-finger type E3

Name of this ortholog: E3 ubiquitin-protein ligase RNF180
KEGG ortholog K15708
Symbol: RNF180
EC: 2.3.2.27

[Genes in model organisms]
- Homo sapiens (human): RNF180
- Mus musculus (house mouse): Rnf180
- Rattus norvegicus (rat): Rnf180
- Danio rerio (zebrafish): rnf180a, rnf180b

[References]
- Ogawa M et al. Rines/RNF180, a novel RING finger gene-encoded product, is a membrane-bound ubiquitin ligase. Genes Cells 13:397-409 (2008) PMID:18363970
